Pathway figure: Glioblastoma (GBM)-associated reactive microglia
Paper: The Glioblastoma Microenvironment: Morphology, Metabolism, and Molecular Signature of Glial Dynamics to Discover Metabolic Rewiring Sequence. Assunta Virtuoso, et al. Int J Mol Sci. 2021 Apr;22(7):3301. PMC8036663, F1

Caption: Glioblastoma (GBM)-associated reactive microglia. Activation phases scheme. It is proposed that the pro-inflammatory (M1) activation of microglia and macrophages includes two metabolic steps: early and late activation. (A) The early activation is mediated by P2X7Rs (1). Activated microglia relies on a glycolytic metabolism (2) followed by mitochondrial oxidation with an intact TCA cycle (3). A part of glucose is used in the pentose phosphate pathway (PPP) to obtain the substrates for biosynthesis and NADPH for the reduction of GSGG, gaining antioxidant power (4). (B) In the M1 late activation, microglia and macrophages overexpress P2X7Rs and GLUT (1). Despite the upregulation of Nrf2, excessive ROS are produced (2). ROS leads to mitochondrial impairment (3). TCA cycle has a deficient step in IDH and SDH with consequent accumulation of citrate and succinate (4), which favor the production of inflammatory cytokines. The brain microglial ROS may result in the formation of the NF-kB p50 radical, leading to the loss of function of Arg-1 and the consequent production of NO from L-arginine (5). NO drives the switch toward the aerobic glycolytic metabolism with the release of lactate. (C) M2 activation. The lactate in the ECM and the tumor-induced hypoxia stabilize the HIF1-α while the condition of glucose starvation constrains the cells to FAO metabolism (1) and mitochondrial rewiring. Glutamine-derived compounds enter the TCA cycle (anaplerosis) or are involved in the GSH synthesis (2). HIF-α and 2-HG restrain the inflammatory genes and promote anti-inflammatory behavior (3). Arg-1 upregulation reduces the substrate availability for the inducible nitric oxide synthase (iNOS) with consequent NO reduction (4). All the figures consider the metabolic changes and do not include the nuclear compartment. More detail in the text. ECM = extracellular matrix; ATP = adenosine triphosphate; P2X7Rs = purinergic receptor X7; MIP-1α = macrophage inflammatory protein 1-alpha; MCP1 = monocyte chemoattractant protein 1; glu = glucose; GLUT = Glucose Transporter; glu6P = glucose 6-phosphate; NADPH = nicotinamide adenine dinucleotide phosphate hydrogen; ROS = reactive oxygen species; GSGG = oxidized glutathione; GSH = Reduced glutathione; Ca2+ = calcium ion; I,II,III,IV,V = mitochondrial complex of phosphorylation electron chain; Q = coenzyme Q; C = cytochrome c oxidoreductase; TCA = tricarboxylic acid cycle; Nrf2 = Nuclear factor erythroid 2-related factor 2; Il-1β = Interleukin 1 beta; IDH = Isocitrate dehydrogenase; SDH = Succinate dehydrogenase; HIF-1 = Hypoxia-inducible factor 1; FAs = fatty acids; FFARs = free fatty acids receptor; αq-β-γ = G proteins coupled to receptor; FABP = fatty acid-binding protein; Arg-1 = Arginase-1; 2-HG = 2-hydroxyglutarate; NO = nitric oxide. was partially drawn using the Network Painter open-source tool from Stanford University.
